Candidate Homo sapiens genes, from OCR of the figure and alias matching: AREG, HBEGF, LATS1, SMAD2, SMAD3, EGFR
Candidate Mus musculus genes, from OCR of the figure and alias matching: Areg, Hbegf, Lats1, Smad2, Smad3, Egfr

Caption: Proposed crosstalk between EGFR signaling pathway and Hippo pathway in the diabetic kidney. AREG, amphiregulin; ROS, reactive oxygen species.
Paper: Interaction of the EGF Receptor and the Hippo Pathway in the Diabetic Kidney. Jianchun Chen, et al. J Am Soc Nephrol. 2016 Jun;27(6):1689-1700. PMC4884112, F8
Pathway figure: Proposed crosstalk between EGFR signaling pathway and Hippo pathway in the diabetic kidney
